Pathway figure: EGFR Pathway Map
Paper: A comprehensive pathway map of epidermal growth factor receptor signaling. Kanae Oda, et al. Mol Syst Biol. 2005;1:2005.0010-2005.0010. PMC1681468, Figure 1
Automatic matches of the figure's words to Homo sapiens gene names (unchecked): ESR2, MAPK1, MAPK14, MAPK3, MAPK11, MAPK12, MAPK10, MAPK13, MAPK8, MAPK9

Caption: EGFR Pathway Map. This map was created using CellDesigner ver. 2.0 (http://www.systems-biology.org/002/). A total of 219 reactions and 322 species were included. The map can be best viewed in the PDF format. Abi, abl-interactor; ADAM, a disintegrin and metalloproteinase; ADPR, ADP-ribose; Akt, v-akt murine thymoma viral oncogene homolog; AP-1, activator protein-1; Bad, BCL2-antagonist of cell death; cADPR, cyclic ADP-ribose; CAK, cyclin-dependent kinase-activating kinase; CaM, calmodulin; CaMK, calcium/calmodulin-dependent protein kinase; c-Cbl, Casitas B-lineage lymphoma proto-oncogene; CD, cluster of differentiation; Cdc, cell division cycle; Cdk, cyclin-dependent kinase; c-Fos, v-fos FBJ murine osteosarcoma viral oncogene; Chk, c-src tyrosine kinase (Csk) homologous kinase; c-Jun, v-jun sarcoma virus 17 oncogene homolog; c-Myc, v-myc myelocytomatosis viral oncogene homolog; CREB, cAMP response element-binding protein; c-Src, v-src sarcoma viral oncogene homolog; cyt., cytosol; DAG, diacylglycerol; EGF, epidermal growth factor; EGFR, epidermal growth factor receptor; Elk, Ets-like protein; end., endosome; EP, prostaglandin E receptor; Eps, EGF receptor pathway substrate; ER, endoplasmic reticulum; ErbB, erythroblastic leukemia viral (v-erb-b) oncogene homolog; ERK, extracellular signal-regulated kinase; Gab, GRB2-associated binding protein; GPCR, G protein-coupled receptor; Grb, growth factor receptor-bound protein; HB-EGF, heparin-binding EGF-like growth factor; IP3R, inositol 1,4,5-triphosphate receptor; IP3, inositol 1,4,5-triphosphate; JNK, c-Jun N-terminal kinase; KDI, kinase domain I; LARG, leukemia-associated rho guanine nucleotide exchange factor; LIMK, LIM (Lin-11 Isl-1 Mec-3) kinase; LPA, lysophosphatidic acid; LPA1/2, lysophosphatidic acid G protein-coupled receptor 1/2; lyso., lysosome; m., messenger; MAPK, mitogen-activated protein kinase; MEKK, MAPK/ERK kinase kinase; MKK, MAP kinase kinase; MKP, MAP kinase phosphatase; MLK, mixed lineage kinase; NAD, nicotinamide adenine dinucleotide; nuc., nucleus; PAK1, p21/Cdc42/Rac1-activated kinase; PDK, 3-phosphoinositide-dependent protein kinase; PGE2, prostaglandin E2; Pi, phosphoric ion; PI3,4,5-P3, phosphatidylinositol-3,4,5-triphosphate; PI3,4-P2, phosphatidylinositol-3,4-bisphosphate; PI3K, phosphatidylinositol-3-kinase; PI4,5-P2, phosphatidylinositol-4,5-bisphosphate; PI4-P, phosphatidylinositol-4-phosphate; PI5K, phosphatidylinositol-5-kinase; PIP, phosphatidylinositol polyphosphate; PKB, protein kinase B; PKC, protein kinase C; pl.m., plasma membrane; PLC, phospholipase C; PLD, phospholipase D; PP, protein phosphatase; PTB, phosphotyrosine-binding domain; PTEN, phosphatase and tensin homolog; Pyk, proline-rich tyrosine kinase; Rab5a, RAS-associated protein RAB5a; Raf, v-raf-1 murine leukemia viral oncogene homolog; Ras, rat sarcoma viral oncogene homolog; RasGAP, Ras GTPase-activating protein; Rb, retinoblastoma; RGS, regulator of G-protein signaling; Rin, Ras interaction; RN-tre, related to the N-terminus of tre; RSK, ribosomal protein S6 kinase; RYR, ryanodine receptor; S, serine; S1P, sphingosine-1-phosphate; S1P1/2/3, sphingolipid G protein-coupled receptor 1/2/3; SERCA, sarcoplasmic/endoplasmic reticulum calcium ATPase; Shc, Src homology 2 domain containing transforming protein; SHP, Shp-2 tyrosine phosphatase; SOS, son of sevenless homolog; SPRY, Sprouty; STAT, signal transducer and activator of transcription; T, threonine; TGFα, transforming growth factor alpha; Ubc, ubiquitin-conjugating enzyme; Y, tyrosine. This image is also available as high resolution PDF (see ) or Scalable Vector Graphic (SVG) or SBML (see ).
